nav1b (ZFIN:ZDB-GENE-120215-84)
GO-CAM causal activity model. Organism: Danio rerio.

Annotated activities:
- nav1b acts causally upstream of or within retina development in camera-type eye [mutant phenotype: PMID 30924555]
- nav1b acts causally upstream of or within glial cell development [mutant phenotype: PMID 30924555]